ratushny4 (SBML model, repository ICB-DCM/solverstudy)

Compartments: univ (size 1) GO:0005623

Species
- P2: initial 0; GO:0003675
- Target: initial 0

Reactions
1. ___r1: (nothing) => P2
   rate = ks * (k0 + (dsp1p2kd / ka)^h) / (1 + (dsp1p2kd / ka)^h)
2. ___r2: P2 => (nothing)
   rate = __RATE__ * P2
   with __RATE__ = 0.1
3. ___r3: (nothing) => Target
   rate = ks * (k0 + (dsp1p2kd / ka)^h) / (1 + (dsp1p2kd / ka)^h)
4. ___r4: Target => (nothing)
   rate = __RATE__ * Target
   with __RATE__ = 0.1

Rules and equations
- dsp1p2kd = Kd / 2 * (1 + (dsp1ksp + P2 * univ) / Kd - ((1 + (dsp1ksp + P2 * univ) / Kd)^2 - 4 * dsp1ksp * P2 * univ / Kd^2)^0.5)
- dsp1ksp = Ksp / 2 * (1 + (s + P1) / Ksp - ((1 + (s + P1) / Ksp)^2 - 4 * s * P1 / Ksp^2)^0.5)

Parameters
Kd = 1e-05; Ksp = 0.001; P1 = 40; h = 2; k0 = 0.1; ka = 40; ks = 10; ku = 0.1; s = 1000